indole-3-propionate (cpd27289) in ModelSEED biochemistry

formula C11H10NO2, charge -1, mass 189.0; SMILES O=C([O-])CCc1c[nH]c2ccccc12; InChIKey GOLXRNDWAUTYKT-UHFFFAOYSA-M

Synonyms: 3-(1H-indol-3-yl)propanoate; 3-(1H-indol-3-yl)propionate; 3-indolepropionic acid; indole-3-propanoate; indole-propionate; indolepropionate

MetaCyc INDOLE-PROPIONATE; ChEBI 82916

Consumed in:
- ETF-Oxidized + indole-3-propionate <=> 3-(3-indolyl)acrylic acid + ETF-Reduced (rxn45361)
- Hydrogen oxide + indole-3-propionate => H2O + 3-(1H-indol-3-yl)propanoate cation radical (rxn47907)
- H+ + indole-3-propionate + oxidized [electron-transfer flavoprotein] <=> Reduced electron-transferring flavoprotein + 3-(3-indolyl)acrylic acid (rxn54800)